SUS1 (SGD:S000028510)
GO-CAM causal activity model. Organism: Saccharomyces cerevisiae S288C.

Annotated activities:
- SUS1 has enzyme activator activity [direct assay: PMID 18488019]
- SUS1 acts in nucleosome organization (part of cellular response to stress) [genetic interaction, mutant phenotype: PMID 42047951]
- SUS1 acts in positive regulation of transcription by RNA polymerase II [mutant phenotype: PMID 14718168]
- SUS1 acts in regulation of protein localization [mutant phenotype: PMID 19269973]
- SUS1 acts in transcription elongation by RNA polymerase II [mutant phenotype: PMID 18667528]
- SUS1 acts in poly(A)+ mRNA export from nucleus [mutant phenotype: PMID 14718168]
- SUS1 acts in post-transcriptional tethering of RNA polymerase II gene DNA at nuclear periphery [mutant phenotype: PMID 18003937]
- SUS1 acts in nuclear mRNA surveillance [mutant phenotype: PMID 18003937]
Other statements:
- SUS1 (located in nucleoplasm) [direct assay: PMID 14718168]
- SUS1 (part of DUBm complex) [direct assay: PMID 20395473]
- SUS1 (part of SAGA complex) [direct assay: PMID 14718168]
- SUS1 (part of nuclear pore) [direct assay: PMID 14718168]
- SUS1 (part of transcription export complex 2) [direct assay: PMID 15311284]